Complex: Cry1-Per3 complex
Organism: Homo sapiens
Complex Portal accession: CPX-3223
Assembly: Heterodimer

Gradually accumulates in the nucleus to negatively regulate CLOCK-BMAL (CPX-3229, CPX-3230) -dependent transactivation of genes in a delayed negative feedback mechanism which generates circadian rhythms. Phosphorylation of PER3 by CSNK1D/CSNK1E (P48730/P49674) effects stability and nuclear localisation of the complex. Phosphorylation of CRY1 Ser-71 stimulates the direct binding of FBXL3 (Q9UKT7), targeting it for ubiquitin-mediated degradation.

Properties: May bind FAD and zinc (see murine CRY1-PER2 complex, CPX-3209).

Gene Ontology: Cry-Per complex (GO:1990512); circadian regulation of gene expression (GO:0032922); negative regulation of transcription, DNA-templated (GO:0045892); negative regulation of circadian rhythm (GO:0042754)

Components:
- PER3 (Period circadian protein homolog 3, UniProt P56645), 1 copy
- CRY1 (Cryptochrome-1, UniProt Q16526), 1 copy

Evidence: biological system reconstruction evidence based on homology evidence used in manual assertion (ECO:0005610)
References: PMID 23887727